Organism: Mus musculus

Ligands in cell-cell communication lists:
1. Il4 (Interleukin-4): listed by CellChatDB v2; IL2 signalling; secreted signaling; KEGG: mmu04060

Receptor: Il4ra+Il2rg